# Serine <=> Cysteine
KEGG reaction R02818

Equation:
Serine <=> Cysteine

Compounds:
* Serine (C00716, C3H7NO3)
* Cysteine (C00736, C3H7NO2S)

Comment:
* multi-step reaction (see R01290, R03260 and R00891)
* see map00260: Glycine, serine and threonine metabolism
